TDA1 (SGD:S000004905)
Organism: Saccharomyces cerevisiae S288C
Type: Gene Ontology causal activity model

Annotated activities:
- TDA1 acts in regulation of cellular response to glucose starvation [mutant phenotype: PMID 40275108]
- TDA1 acts in peptidyl-serine phosphorylation (input HXK2) [mutant phenotype: PMID 22289182]
- TDA1 has protein kinase activity [high throughput direct assay: PMID 16319894]
- TDA1 has protein serine/threonine kinase activity; input HXK2 [mutant phenotype: PMID 25593311]
Other statements:
- TDA1 (located in cytoplasm) [high throughput direct assay: PMID 14562095]
- TDA1 (located in nucleus) [direct assay: PMID 22289182]